Data on one enzyme class from the literature (BRENDA)
Reaction: S-adenosyl-L-methionine + kaempferol = S-adenosyl-L-homocysteine + kaempferide

Curir, P.; Lanzotti, V.; Dolci, M.; Dolci, P.; Pasini, C.; Tollin, G. Purification and properties of a new S-adenosyl-L-methionine:flavonoid 4'-O-methyltransferase from carnation (Dianthus caryophyllus L.) (2003), Eur. J. Biochem., 270, 3422-3431.
Organisms: Dianthus caryophyllus
Reaction and mechanism: S-adenosyl-L-methionine + kaempferol = S-adenosyl-L-homocysteine + kaempferide (the enzyme acts on the hydroxy group in the 4'-position of some flavones, flavanones and isoflavones, kaempferol, apigenin and kaempferol triglucoside are substrates, as is genistein, which reacts more slowly, compounds with a hydroxy group in the 3' and 4' positions, such as quercetin and eriodictyol, do not act as substrates, similar to EC 2.1.1.75, apigenin 4'-O-methyltransferase and EC 2.1.1.83, 3,7-dimethylquercitin 4'-O-methyltransferase, ping-pong mechanism excluding the formation of a ternary complex)
Natural substrates and products: the role of F 4-OMT is mainly defensive against parasites, rather than structural
Substrates and products: not: 4-hydroxybenzoic acid, gallic acid, p-coumaric acid, caffeic acid, caffeoyl-CoA, quercetin, rutin, luteolin, eriodictyol, 3,4,7-trihydroxyisoflavone, datiscetin; S-adenosyl-L-methionine + 4'-hydroxyflavanone -> S-adenosyl-L-homocysteine + 4'-methoxyflavanone; S-adenosyl-L-methionine + a flavonoid -> S-adenosyl-L-homocysteine + a 4'-methoxyflavonoid (F 4-OMT specifically methylates the hydroxy substituent in 4-position of the flavones, flavanones and isoflavones in the presence of S-adenosyl-L-methionine, enzyme affinity for the substrate and catalytic efficiency decreases in the following order: 4-hydroxyflavones, 4-hydroxyflavanones, 4-hydroxyisoflavones, ping-pong mechanism, which excludes the formation of a ternary complex); S-adenosyl-L-methionine + apigenin -> S-adenosyl-L-homocysteine + acacetin (product: 4-methoxyapigenin); S-adenosyl-L-methionine + genistein -> S-adenosyl-L-homocysteine + biochanin A (product: 4-methoxygenistein); S-adenosyl-L-methionine + kaempferol -> S-adenosyl-L-homocysteine + kaempferide; S-adenosyl-L-methionine + kaempferol 3-O-beta-D-glucopyranosyl-1,4-O-alpha-L-rhamnopyranosyl-1,2-beta-D-glucopyranoside -> S-adenosyl-L-homocysteine + 4'-O-methylkaempferol 3-O-beta-D-glucopyranosyl-1,4-O-alpha-L-rhamnopyranosyl-1,2-beta-D-glucopyranoside
Metals and ions: no divalent metal ion requirement
Activators (+): activity is increased, in both in vitro and in vivo carnation tissues, by the inoculation with Fusarium oxysporum f. sp.dianthi
Inhibitors (-): Ca2+ (10 mM, 19% inhibition); iodoacetamide (1 mM, 60% inhibition); Mg2+ (10 mM, 27% inhibition); Mn2+ (1 mM: 21% inhibition, 10 mM: 57% inhibition); Phenylmercuriacetate (1 mM, 80% inhibition); S-adenosyl-L-homocysteine (competitive, inhibition kinetics)
Ki: 0.012 mM for S-adenosyl-L-homocysteine (pH 7, 25°C)
KM: kinetic mechanism; 0.0017 mM for kaempferol (pH 7, 25°C); 0.0033 mM for apigenin (pH 7, 25°C); 0.011 mM for 4'-hydroxyflavanone (pH 7, 25°C); 0.0735 mM for genistein (pH 7, 25°C)
Specific activity: 70.5 µmol/min/mg (pH 7, 25°C)
Source tissue: callus; stem
Subunits: monomer
Molecular weight: 43000-45000 Da (gel filtration, native PAGE)
pH optimum: 6.9-7
pH range: 5-8.5 (50% of maximum activity at pH 5.5 and 8.5, 4% of maximum activity at pH 5)
Temperature optimum: 25 °C (assay at)
pI: 4.2 (isoelectric focusing, pH-gradient: 3-9)
pH stability: 5-8.5 (50% of maximum activity at pH 5.5 and 8.5, 4% of maximum activity at pH 5)
Storage: -20°C, 2 weeks, 50% loss of activity
Purification: 1399fold

Schroeder, G.; Wehinger, E.; Lukacin, R.; Wellmann, F.; Seefelder, W.; Schwab, W.; Schroeder, J. Flavonoid methylation: a novel 4'-O-methyltransferase from Catharanthus roseus, and evidence that partially methylated flavanones are substrates of four different flavonoid dioxygenases (2004), Phytochemistry, 65, 1085-1094.
Organisms: Catharanthus roseus
Substrates and products: not: naringenin, pentahydroxyflavanone, hesperetin, myricetin, 7,3-O-dimethylquercetin, 7-O-methylquercetin, syringetin, apigenin, luteolin, tricetin, velutin, dihydrokaempferol, dihydroquercetin, dihydromyricetin, 3-O-methyl-dihydroquercetin; S-adenosyl-L-methionine + a flavonoid -> S-adenosyl-L-homocysteine + a 4'-methoxyflavonoid (4-OMT methylates the position 4 in the B-ring of flavonoids, uses flavonoids methylated in the 3-position of the B-ring to synthesize a 3,4-methylated product, a methylated flavanone, homoeriodictyol, is the best substrate); S-adenosyl-L-methionine + chrysoeriol -> S-adenosyl-L-homocysteine + 4'-methoxychrysoeriol (good substrate); S-adenosyl-L-methionine + eriodictyol -> S-adenosyl-L-homocysteine + 4'-methoxyeriodictyol (lower activity than with homoeriodictyol, isorhamnetin or chrysoeriol); S-adenosyl-L-methionine + homoeriodictyol -> S-adenosyl-L-homocysteine + 4'-methoxyhomoeriodictyol (best substrate); S-adenosyl-L-methionine + isorhamnetin -> S-adenosyl-L-homocysteine + 4'-methoxyisorhamnetin (good substrate); S-adenosyl-L-methionine + kaempferol -> S-adenosyl-L-homocysteine + kaempferide (lower activity than with homoeriodictyol, isorhamnetin or chrysoeriol); S-adenosyl-L-methionine + quercetin -> S-adenosyl-L-homocysteine + 4'-methoxyquercetin (lower activity than with homoeriodictyol, isorhamnetin or chrysoeriol)
Localisation: soluble (recombinant enzyme)
Source tissue: cell suspension culture
pH optimum: 7.5 (assay at)
Cloning: CrOMT6 gene, expression in Escherichia coli, gene structure
Purification: recombinant enzyme

Enzyme: EC 2.1.1.155: kaempferol 4'-O-methyltransferase.
Class: Transferases > Transferring one-carbon groups > Methyltransferases
Synonyms: 4'OMT, CrOMT6, F 4-OMT, flavonoid methyltransferase, flavonoid O-methyltransferase, methyltransferase, flavonoid, S-adenosyl-L-methionine:flavonoid 4-O-methyltransferase
KEGG pathways: Biosynthesis of secondary metabolites; Flavone and flavonol biosynthesis; Isoflavonoid biosynthesis
MetaCyc pathways: acacetin biosynthesis; hesperitin glycoside biosynthesis; isoflavonoid biosynthesis II; kaempferide triglycoside biosynthesis; polymethylated kaempferol biosynthesis
Curir 2003, Protein: cv. Novada
Curir 2003, Names used: F 4-OMT; flavonoid methyltransferase; flavonoid O-methyltransferase; methyltransferase, flavonoid; S-adenosyl-L-methionine:flavonoid 4-O-methyltransferase
Schroeder 2004, Protein: line CP3a
Schroeder 2004, Names used: 4'OMT; CrOMT6